Saint Louis encephalitis
KEGG disease H02166
Category: Viral infectious disease

Saint Louis encephalitis is an infection of the central nervous system caused by Saint Louis encephalitis virus (SLEV), a flavivirus in the Flaviviridae family of +ssRNA viruses, and transmitted by Culex mosquitoes. SLEV was first isolated in 1933 in St Louis, Missouri, USA.

Pathogens
* Saint Louis encephalitis virus

Parent group
* Mosquito-borne viral encephalitis

Classification
* Human diseases in ICD-11 classification > 01 Certain infectious or parasitic diseases > Viral infections of the central nervous system > 1C86  St Louis encephalitis
* Genome-based classification of infectious diseases > Viral infections > Infections caused by +ssRNA viruses

Cross-references
* ICD-11: 1C86

References
* Baillie GJ et al. Phylogenetic and evolutionary analyses of St. Louis encephalitis virus genomes. Mol Phylogenet Evol 47:717-28 (2008) doi:10.1016/j.ympev.2008.02.015
